Daam2 (MGI:MGI:1923691)
Organism: Mus musculus
Type: Gene Ontology causal activity model

Annotated activities:
- Daam2 acts causally upstream of or within determination of left/right symmetry [mutant phenotype: PMID 24091014]